Synthesis and degradation of ketone bodies in Papiliotrema laurentii
Subsystem of papla-GEM, a genome-scale metabolic model of Papiliotrema laurentii. It holds 6 reactions and 6 genes.

reaction | equation | compartment | EC | gene rule | PMID
acetyl-CoA C-acetyltransferase | 2 acetyl-CoA -> acetoacetyl-CoA + CoA | cytoplasm | 2.3.1.9 | PAPLA_00899 or PAPLA_01492 or PAPLA_01644 | -
hydroxymethylglutaryl CoA synthase | acetoacetyl-CoA + acetyl-CoA + H2O -> 3-hydroxy-3-methylglutaryl-CoA + CoA + H+ | cytoplasm | 2.3.3.10 | PAPLA_04117 | -
acetyl-CoA C-acetyltransferase | 2 acetyl-CoA -> acetoacetyl-CoA + CoA | mitochondrion | 2.3.1.9 | PAPLA_00899 or PAPLA_01492 or PAPLA_01644 | -
hydroxymethylglutaryl CoA synthase | acetoacetyl-CoA + acetyl-CoA + H2O -> 3-hydroxy-3-methylglutaryl-CoA + CoA + H+ | mitochondrion | 2.3.3.10 | PAPLA_04117 | -
hydroxymethylglutaryl-CoA lyase | 3-hydroxy-3-methylglutaryl-CoA -> acetoacetate + acetyl-CoA | mitochondrion | 4.1.3.4 | PAPLA_00944 | 051946
succinyl-CoA:acetoacetate CoA-transferase | acetoacetate + succinyl-CoA <-> acetoacetyl-CoA + succinate | mitochondrion | 2.8.3.5 | PAPLA_02254 | -